Relations of Homo sapiens 3,22-dioxochol-4-en-24-oyl-CoA(4-) in HumanCyc, through Pathway Commons
These relations were computed from reaction records, so a cited paper may support only one of the underlying steps.

3,22-dioxochol-4-en-24-oyl-CoA(4-) is produced from 3-oxo-23,24-bisnorchol-4-en-22-oyl-CoA(4-); acetyl-CoA(4-).